Regulated entity: AX/b2 integrin
Type: complex
Organism: Homo sapiens
Identifier: SIGNOR-C171
Members: ITGB2, ITGAX

Curated causal relations that act on it:
1. ECM (stimulus) up-regulates AX/b2 integrin (complex).
  Evidence (PMID 30889378; Homo sapiens): Upon binding to the extracellular matrix (ECM), the integrins organize the cytoskeleton and activate intracellular signaling, regulating complex cellular behaviors, including survival, proliferation, migration, and various cell fate transitions
2. Kindlin (protein family: FERMT3, FERMT2, FERMT1) up-regulates the activity of AX/b2 integrin (complex) by binding.
  Evidence (PMID 29544897; Homo sapiens): Kindlins bind with β-integrin cytoplasmic tails and execute broad biological functions including directed cell migration, proliferation, differentiation and survival.
3. TLN1 (Talin-1) up-regulates the activity of AX/b2 integrin (complex) by binding.
  Evidence (PMID 19118207; Mus musculus, blood platelet): Over the past 10 years, the binding of talin to the cytoplasmic tail of integrin-β subunits has been established to have a key role in integrin activation. Binding of the phosphotyrosinebinding (PTB)-domain-like subdomain of the protein 4.1, ezrin, radixin, moesin (FERM) domain of talin to the conserved WxxxNP(I/L)Y motif of the β-integrin tail permits additional weaker interactions between talin and the membrane-proximal region of the tail that trigger integrin activation, probably through the disruption of inhibitory interactions between α- and β-subunit cytoplasmic tails.
4. DOK1 (Docking protein 1) down-regulates the activity of AX/b2 integrin (complex) by binding.
  Evidence (PMID 19118207; Homo sapiens): Integrins also bind to many PTBdomain-containing proteins (Calderwood et al., 2003) – including Dok1 and integrincytoplasmic-domain-associated protein 1 (ICAP1) – and these can compete with talin for binding to integrin and so can impair activation
5. ITGB1BP1 (Integrin beta-1-binding protein 1) down-regulates the activity of AX/b2 integrin (complex) by binding.
  Evidence (PMID 19118207; Homo sapiens): Integrins also bind to many PTBdomain-containing proteins (Calderwood et al., 2003) – including Dok1 and integrincytoplasmic-domain-associated protein 1 (ICAP1) – and these can compete with talin for binding to integrin and so can impair activation
6. ITGAX (Integrin alpha-X) is a component of AX/b2 integrin (complex).
  Evidence (PMID 16988024): Integrins are one of the major families of cell adhesion receptors (Humphries, 2000; Hynes, 2002). All integrins are non-covalently-linked, heterodimeric molecules containing an α and a β subunit. Both subunits are type I transmembrane proteins, containing large extracellular domains and mostly short cytoplasmic domains (Springer and Wang, 2004; Arnaout et al., 2005). Mammalian genomes contain 18 α subunit and 8 β subunit genes, and to date 24 different α,β combinations have been identified at the protein level. Although some subunits only appear in a single heterodimer, twelve integrins contain the β1 subunit, and five contain αV.
7. ITGB2 (Integrin beta-2) is a component of AX/b2 integrin (complex).
  Evidence (PMID 16988024): Integrins are one of the major families of cell adhesion receptors (Humphries, 2000; Hynes, 2002). All integrins are non-covalently-linked, heterodimeric molecules containing an α and a β subunit. Both subunits are type I transmembrane proteins, containing large extracellular domains and mostly short cytoplasmic domains (Springer and Wang, 2004; Arnaout et al., 2005). Mammalian genomes contain 18 α subunit and 8 β subunit genes, and to date 24 different α,β combinations have been identified at the protein level. Although some subunits only appear in a single heterodimer, twelve integrins contain the β1 subunit, and five contain αV.